NOP56 (SGD:S000004187)
GO-CAM causal activity model. Organism: Saccharomyces cerevisiae S288C.

Annotated activities:
- NOP56 has mRNA binding [PMID 23222640]
- NOP56 acts in rRNA processing [PMID 10733567]
- NOP56 acts in rRNA modification [PMID 10690410]
Other statements:
- NOP56 (located in nucleolus) [PMID 11914276]
- NOP56 (located in nucleus) [PMID 11914276]
- NOP56 (part of 90S preribosome) [PMID 12150911]
- NOP56 (part of box C/D methylation guide snoRNP complex) [PMID 10733567]
- NOP56 (part of small-subunit processome) [PMID 12068309]